MNXR187171: reaction in the MetaNetX namespace

Reaction: 2 H(+) + 2 Reduced-ferredoxins + O2 + 1-18:3-2-16:1-monogalactosyldiacylglycerol = 2 Oxidized-ferredoxins + 1-18:3-2-16:2-monogalactosyldiacylglycerol + 2 H2O
Mass and charge balanced.

The same reaction in each source database:
- ModelSEED rxn46947: O2 + 2 H+ + 1-(9Z,12Z,15Z-octadecatrienoyl)-2-(7Z-hexadecenoyl)-3-O-beta-D-galactosyl-sn-glycerol + 2 Reduced-ferredoxins = 2 H2O + 1-(9Z,12Z,15Z-octadecatrienoyl)-2-(7Z,10Z-hexadecadienoyl)-3-O-beta-D-galactosyl-sn-glycerol + 2 Oxidized-ferredoxins
